Organism: Homo sapiens
Source: UniProt family, family

Members (4):
1. PEPD, XPNPEP1, XPNPEP2, XPNPEP3

Category: Peptidase M24B